Complex: Amyloid-beta protein 40/42 complex
Organism: Mus musculus
Complex Portal accession: CPX-1105
Also called: beta-amyloid protein 40/42 heterodimer; beta-amyloid protein 40/42 complex; beta-amyloid-40/42 complex; beta amyloid protein 40/42 complex; amyloid-beta-40/42 complex; amyloid beta protein 40/42 complex; amyloid-beta protein 40/42 heterodimer; amyloid-beta-40/42 heterodimer; amyloid beta protein 40/42 heterodimer; beta-amyloid-40/42 heterodimer; beta amyloid protein 40/42 heterodimer; Abeta protein 40/42 complex
Assembly: Heterodimer

Protein complex involved in modulation of signaling and synaptic function in the brain, predominantly in the cerebral cortex and hippocampus. May have a role in depressing synaptic activity thus preventing excitotoxicity. Influences synaptic plasticity through various receptors, including NMDAR, mGluR and alpha7 nicotinic acetylcholine receptors (CPX-234). Mediates dendritic spine loss leading to decreased synapse density, inhibition of long-term potentiation (LTP), enhancement of long-term depression (LTD), excessive calcium influx and mitochondrial impairment. May affect metal ion homeostasis by celating synaptic copper, zinc or iron ions. Mostly found in the extracellular space with a small proportion occurring as membrane-bound species. Dimers and oligomers (CPX-1121) of soluble amyloid-beta peptides are the main pathogenic species linked to Alzheimer's disease. Insoluble fibrils and plaques form during the latter stages of the disease. Chaperones, such as alphaB-crystallins or clusterin (Q06890), bind to misfolded oligomeric species and form long-lived complexes, thereby preventing both their further growth into fibrils and their dissociation into synaptotoxic dimers. Amyloid-beta peptide may act as transcription factor for its own precursor protein App and its cleavage enzyme BACE1 (P56818) initiating a positive feedback mechanism that ultimately leads to amyloidogenesis and Alzheimer's disease.

Properties: Amyloid-beta protein 40/42 dimers are the smallest synaptotoxic species of the amyloid beta A4 protein and are inherently less thermodynamically stable than their oligomeric forms. Form anti-parallel beta-sheets.

Gene Ontology: metal ion binding (GO:0046872); amyloid-beta complex (GO:0106003); extracellular space (GO:0005615); plasma membrane (GO:0005886); negative regulation of dendritic spine maintenance (GO:1902951); negative regulation of long-term synaptic potentiation (GO:1900272); positive regulation of long term synaptic depression (GO:1900454)

Components:
1. App processed chain (Amyloid-beta precursor protein, UniProt P12023-PRO_0000000118), 1 copy
2. App processed chain (Amyloid-beta precursor protein, UniProt P12023-PRO_0000000119), 1 copy

Evidence: biological system reconstruction evidence based on homology evidence used in manual assertion (ECO:0005610)
References: PMID 23106396, PMID 26898943, PMID 18568035, PMID 28197076, PMID 26719327